Organism: Homo sapiens
Source: CORUM
Cell line: BL21(DE3) cells
Purification: cosedimentation through density gradient
Reference: PMID 22309771

Subunits (2):
- BOLA2 (bolA family member 2): BolA-like protein 2; 2 copies
- GLRX3 (glutaredoxin 3): Glutaredoxin-3; 1 copies

Complex: BOLA2-GLRX3 complex
Results suggest that the BOLA2-GLRX3 complex is conserved in higher eukaryotes and may play a role in signaling cellular iron status in humans.
Functions: multicellular organismal-level iron ion homeostasis
